Organism: Homo sapiens

Regulation collected from pathway and interaction resources:
1. AR (Androgen receptor) regulates transcription of [this gene product] [HTRIdb; PMID 20610535]
2. FOXP3 (Forkhead box protein P3) regulates transcription of [this gene product] [HTRIdb; PMID 20554955]

Intercellular roles and location: intracellular, transmembrane

Target: ALG14
Identifier: Q96F25
Protein name: UDP-N-acetylglucosamine transferase subunit ALG14